Curated lipid reactions of one Rattus norvegicus enzyme (SwissLipids):

1. (5Z,8Z,11Z,14Z)-eicosatetraenoate + O2 + reduced-[NADPH--hemoprotein reductase] => H2O + oxidized-[NADPH--hemoprotein reductase] + H+ + (11S,12R)-epoxy-(5Z,8Z,14Z)-eicosatrienoate (RHEA:49877)
2. (5Z,8Z,11Z,14Z)-eicosatetraenoate + O2 + reduced-[NADPH--hemoprotein reductase] => oxidized-[NADPH--hemoprotein reductase] + (11R,12S)-epoxy-(5Z,8Z,14Z)-eicosatrienoate + H2O + H+ (RHEA:49881)
3. reduced-[NADPH--hemoprotein reductase] + O2 + (5Z,8Z,11Z,14Z)-eicosatetraenoate => H+ + H2O + oxidized-[NADPH--hemoprotein reductase] + (8R,9S)-epoxy-(5Z,11Z,14Z)-eicosatrienoate (RHEA:49885)
4. O2 + reduced-[NADPH--hemoprotein reductase] + (5Z,8Z,11Z,14Z)-eicosatetraenoate => (14R,15S)-epoxy-(5Z,8Z,11Z)-eicosatrienoate + oxidized-[NADPH--hemoprotein reductase] + H2O + H+ (RHEA:49861)

This is Cyp1a1 (Cytochrome P450 1A1, P00185), Rattus norvegicus.